Pathway figure: Normal complement activation cascade and its regulation
Paper: Complement disorders and hemolytic uremic syndrome. Catherine Joseph, et al. Curr Opin Pediatr. ;25(2):209-215. PMC3758882, F1
Text mining of the figure suggests these Homo sapiens genes: C3, C2, C4B_2, C5, C7, C6, C9, VTN

Caption: Normal complement activation cascade and its regulation. This figure illustrates the normal complement pathways and the factors that protect the host from injury. Complement can be activated by three different pathways: classical, lectin and alternate pathways. C3 convertase from the classical and lectin pathways is generated by antigen antibody complex and interaction of mannose residues on the microbial surface with mannose binding lectin, respectively, in the presence of C4 and C2. The alternate pathway is constitutively active at low levels generating C3b. C3b binds with complement factor B, which is cleaved by complement factor D to generate C3bBb; the alternate pathway C3 convertase. Thus, all three complement pathways converge at C3 convertase. Either of the C3 convertases can bind to C3b to generate C5 convertase (C3bBbC3b or C4b2aC3b). Either of the C5 convertases can cleave C5 to C5b, which then binds to C6, C7, C8 and C9 to generate membrane attack complex. The regulation of complement activation is critical to the host. The important complement regulatory proteins associated with aHUS are complement factor H, complement factor I and MCP. In the presence of complement factor H and MCP, complement factor I cleaves C3b to inactive C3b (iC3b). The carbohydrate content of the cell membrane determines whether complement factor B or H binds to C3b. Eukaryotes have polyanions on their cell surface and C3b in that instance will bind preferentially to complement factor H and C3b is inactivated. Prokaryotes (bacteria) lack polyanions and complement factor B binds C3b to generate C3 convertase and further activation of the complement system. The formation of membrane attack complex is inhibited by vitronectin, clusterin and protectin. MCP, membrane cofactor protein.
